The mechanism on apoptosis inducing effected of HA-based PDT
Hypocrellin A-based photodynamic action induces apoptosis in A549 cells through ROS-mediated mitochondrial signaling pathway. Shanshan Qi, et al. Acta Pharm Sin B. 2019 Mar;9(2):279-293. PMC6437636, F7

Schematic illustration of the mechanism on apoptosis inducing effected of HA-based PDT.

Text mining of the figure suggests these Homo sapiens genes: IKBKB, IKBKG, NFKBIA, MMP17, MMP19, TNFSF14, CHUK, MMP28, MMP23B, MMP20, MMP10, MMP11, MMP12, MMP13, MMP14, MMP15, MMP16, MMP21, MMP27, MMP25, MMP3, MMP7, MMP8, MMP9, TIPARP, TNF, NFKB1, MMP2, MMP24, MMP1
